Levamisole
Caenorhabditis elegans, Comparative Toxicogenomics Database, MeSH D007978

Interactions in context:
- ABTS-1 protein affects the susceptibility to Levamisole (PMID 20423156)
- sodium arsenite promotes the reaction [ABTS-1 protein mutant form results in increased susceptibility to Levamisole] (PMID 20423156)
- BRE-2 protein affects the susceptibility to Levamisole (PMID 20231450)
- BRE-5 protein affects the susceptibility to Levamisole (PMID 20231450)
- LEV-1 gene mutant form results in increased susceptibility to Levamisole (PMID 22560997)
- LEV-8 protein affects the susceptibility to Levamisole (PMID 20231450)
- NLG-1 results in decreased susceptibility to Levamisole (PMID 23638761)
- UNC-29 gene mutant form results in increased susceptibility to Levamisole (PMID 22560997)
- UNC-38 gene mutant form results in increased susceptibility to Levamisole (PMID 22560997)
- UNC-69 gene mutant form results in increased susceptibility to Levamisole (PMID 22560997)
- UNC-7 protein results in increased susceptibility to Levamisole (PMID 21489288)
